AHSG: innate immunity interactions
Curated in InnateDB. Organism: Homo sapiens.

AHSG physically interacts with TLR4 (physical interaction). anti bait coimmunoprecipitation, PMID 22842477
Complex of 103 interactors (physical association). anti bait coimmunoprecipitation, peripheral blood, PMID 22278372
Complex of 3 interactors (physical interaction). surface plasmon resonance array, PMID 22842477